GCSAML-AS1 (Homo sapiens): relations recorded in Comparative Toxicogenomics Database

GCSAML-AS1 is affected by aflatoxin B1 [PMID 27153756].